MNXR137332: Gamma-glutamyl phosphate reductase

Reaction: L-glutamate 5-semialdehyde (MNXM1093051) + H(+) (MNXM1) + NAD(+) (MNXM8) + phosphate (MNXM9) = NADH (MNXM10) + D-alpha-glutamyl phosphate (MNXM8487)
Mass and charge balanced.

The same reaction in each source database:
- ModelSEED rxn13071 (Gamma-glutamyl phosphate reductase; PRO2_1): NADH + H+ + alpha-D-Glutamyl phosphate = NAD + Phosphate + L-Glutamate5-semialdehyde
